Pathway figure: The relationship between gut microbiota and colonic inflammation in inflammatory bowel disease
Paper: Diet in the Pathogenesis and Management of Ulcerative Colitis; A Review of Randomized Controlled Dietary Interventions. Ammar Hassanzadeh Keshteli, et al. Nutrients. 2019 Jul;11(7):1498. PMC6683258, F2

Caption: The relationship between gut microbiota and colonic inflammation in inflammatory bowel disease. Inflammation in colon stimulates production of Interferon gamma (IFN-γ) that eventually generates reactive oxygen species (ROS). ROS make products for anaerobic respiration. These products can be used by facultative anaerobes to outgrow, which leads to decreased bacterial diversity. The dysbiotic microbiota may further stimulate the growth of fungi that can worsen inflammation via chitin and β -glucan antigen-presenting cell (APC) activation of the type 1 T helper (TH1) pathway. In addition, the microbial dysbiosis is associated with increased bacteriophage richness and abundance, which can affect the bacterial microbiota via gene transfer. DMSO, dimethyl sulfoxide; TMAO, trimethylamine N-oxide. [Adapted with permission []].
